Organism: Homo sapiens
Modification: phosphorylation

Substrates and sites (the sources may list a subunit or partner of the modifying enzyme):
BAD: Ser75 [HPRD, PhosphoSite, phosphoELM]; Ser99 [HPRD, PhosphoSite, phosphoELM]; Ser118 [HPRD, PhosphoSite, phosphoELM]; Ser134 [PhosphoSite]
[this protein]: Ser147 [HPRD, KEA, PhosphoSite; PMID 17192257]; Ser151 [HPRD, KEA, PhosphoSite, phosphoELM; PMID 17192257, 20068231]; Thr373 [HPRD, KEA, PhosphoSite, RLIMS-P, phosphoELM; PMID 17192257, 20068231, 20230923, 1508179]; Ser419 [HPRD, KEA, PhosphoSite, phosphoELM; PMID 17192257, 17924679]; Ser465 [SIGNOR; PMID 31929109]; Ser467 [SIGNOR; PMID 31929109]; Ser614 [PhosphoSite, RLIMS-P, SIGNOR; PMID 27345148]; Ser750 [HPRD, KEA, PhosphoSite, phosphoELM; PMID 17192257]
EEF1A1: Ser21 [PhosphoSite, REACH, SIGNOR; PMID 22378069, 26212729]; Thr88 [PhosphoSite, REACH, RLIMS-P, SIGNOR, Sparser; PMID 22378069]
EEF1A2: Ser21 [PhosphoSite, REACH, SIGNOR; PMID 22378069, 26212729]
MAP2K1: Ser218 [HPRD, KEA, NCI-PID, PhosphoSite, REACH, RLIMS-P, SIGNOR, Sparser, phosphoELM; PMID 15466476, 7624324, 7731720, 7873542, 7936666, 8131746, 8157000, 8394352, 8621729, 94178255, 10976102, 14970219, 15342917, 16135787, 16255777, 17563371, 18567582, 19541618, 7706312, 7935374, 9560161]; Ser222 [HPRD, KEA, NCI-PID, PhosphoSite, REACH, SIGNOR, Sparser, phosphoELM; PMID 15175348, 15466476, 7624324, 7731720, 8039496, 8131746, 8157000, 8394352, 8621729, 94178255, 10976102, 14970219, 15342917, 16135787, 16255777, 17563371, 18567582, 19541618, 7706312, 7935374, 8413257, 9560161]; Ser248 [SIGNOR; PMID 8413257]; Ser252 [SIGNOR; PMID 8413257]
MAP2K2: Ser222 [HPRD, KEA, NCI-PID, PhosphoSite, REACH, SIGNOR, Sparser, phosphoELM; PMID 15466476, 15342917, 16135787, 16255777, 17563371, 19541618, 7706312, 7731720, 8668348]; Ser226 [HPRD, KEA, NCI-PID, PhosphoSite, SIGNOR, phosphoELM; PMID 15466476, 15342917, 16135787, 17563371, 19541618, 7706312, 7731720, 8668348]
MAPK7: Thr219 [REACH, SIGNOR; PMID 29483645]; Tyr221 [REACH, SIGNOR; PMID 29483645]
NANOG: Ser68 [PhosphoSite, Sparser; PMID 30595535, 32140262]
PAX3: Ser205 [REACH, SIGNOR, Sparser; PMID 27906130]
SLC9A1: Thr653 [PhosphoSite, RLIMS-P; PMID 27555478]
TTK: Ser281 [HPRD, PhosphoSite, REACH, Sparser, phosphoELM; PMID 22430208]; Ser436 [HPRD, PhosphoSite]

Enzyme: BRAF
Protein name: Serine/threonine-protein kinase B-raf